Organism: Arabidopsis thaliana

Receptors in cell-cell communication lists:
- CLV1 (Receptor protein kinase CLAVATA1): listed by PlantPhoneDB; from STRING; from BIOGRID; from literature
- CLV2 (Receptor-like protein CLAVATA2): listed by PlantPhoneDB; from STRING
- CRN (Inactive leucine-rich repeat receptor-like protein kinase CORYNE): listed by PlantPhoneDB; from STRING

Ligand: CLE2
Protein name: CLAVATA3/ESR (CLE)-related protein 2